MNXR184956: reaction in the MetaNetX namespace

Reaction: 3-oxotetradecanoic acid + ACP = 3-oxotetradecanoyl-acp + H2O
Not balanced or not checked.

The same reaction in each source database:
- ModelSEED rxn43089: H2O + 3-oxotetradecanoyl-acp = H+ + ACP + 3-oxo-myristate
